UDP-4-amino-4-deoxy-beta-L-arabinose + 2-oxoglutarate + ATP = UDP-aravonose + ADP + phosphate + H(+)
Rhea reaction RHEA:82779

Left side:
- UDP-4-amino-4-deoxy-beta-L-arabinose [UDP-4-amino-4-deoxy-β-L-arabinopyranose(1−)]: CHEBI:58708; formula C14H22N3O15P2, charge -1; SMILES [NH3+][C@H]1CO[C@H](OP(=O)([O-])OP(=O)([O-])OC[C@H]2O[C@@H](n3ccc(=O)[nH]c3=O)[C@H](O)[C@@H]2O)[C@H](O)[C@H]1O
- 2-oxoglutarate [2-oxoglutarate(2−)]: CHEBI:16810; formula C5H4O5, charge -2; SMILES O=C([O-])CCC(=O)C(=O)[O-]
- ATP [ATP(4−)]: CHEBI:30616; formula C10H12N5O13P3, charge -4; SMILES Nc1ncnc2c1ncn2[C@@H]1O[C@H](COP(=O)([O-])OP(=O)([O-])OP(=O)([O-])[O-])[C@@H](O)[C@H]1O
Right side:
- UDP-aravonose [UDP-aravonose(3−)]: CHEBI:232304; formula C19H24N3O19P2, charge -3; SMILES O=C(CCC(=O)C(=O)[O-])N[C@H]1CO[C@H](OP(=O)([O-])OP(=O)([O-])OC[C@H]2O[C@@H](n3ccc(=O)[nH]c3=O)[C@H](O)[C@@H]2O)[C@H](O)[C@H]1O
- ADP [ADP(3−)]: CHEBI:456216; formula C10H12N5O10P2, charge -3; SMILES Nc1ncnc2c1ncn2[C@@H]1O[C@H](COP(=O)([O-])OP(=O)([O-])[O-])[C@@H](O)[C@H]1O
- phosphate [hydrogenphosphate]: CHEBI:43474; formula HO4P, charge -2; SMILES O=P([O-])([O-])O
- H(+) [hydron]: CHEBI:15378; formula H, charge 1; SMILES [H+]
Reaction SMILES (left to right): [NH3+][C@H]1CO[C@H](OP(=O)([O-])OP(=O)([O-])OC[C@H]2O[C@@H](N3C=CC(=O)NC3=O)[C@H](O)[C@@H]2O)[C@H](O)[C@H]1O.O=C([O-])CCC(=O)C(=O)[O-].NC1=NC=NC2=C1N=CN2[C@@H]1O[C@H](COP(=O)([O-])OP(=O)([O-])OP(=O)([O-])[O-])[C@@H](O)[C@H]1O>>O=C1C=CN([C@@H]2O[C@H](COP(=O)([O-])OP(=O)([O-])O[C@H]3OC[C@H](NC(=O)CCC(=O)C(=O)[O-])[C@H](O)[C@H]3O)[C@@H](O)[C@H]2O)C(=O)N1.NC1=NC=NC2=C1N=CN2[C@@H]1O[C@H](COP(=O)([O-])OP(=O)([O-])[O-])[C@@H](O)[C@H]1O.O=P([O-])([O-])O.[H+]
Status: approved, chemically balanced.
Cross-references: MetaCyc RXN-18324

Enzymes curated in Swiss-Prot (1 proteins, 1 organisms):
- Bacillus cereus (strain ATCC 14579 / DSM 31 / CCUG 7414 / JCM 2152 / NBRC 15305 / NCIMB 9373 / NCTC 2599 / NRRL B-3711): pyl, UDP-2-acetamido-4-amino-2,4,6-trideoxy-alpha-D-galactose--2-oxoglutarate ligase (Q814Z5; experimental; PMID:25368324)

Literature: PMID:25368324
